Relations of Homo sapiens SHQ1 in Comparative Toxicogenomics Database, through Pathway Commons
Gene-to-gene relations here were derived automatically, often by joining two papers through a shared chemical. They need not mean that one gene acts on the other.

SHQ1 has its expression controlled by NOG [PMID 27188386].
SHQ1 is affected by 17beta-estradiol [PMID 31614463]; 2-methylcholine [PMID 21179406]; CGP 52608 [PMID 28238834]; acrolein [PMID 32699268]; aflatoxin B1 [PMID 30157460]; alpha-pinene [PMID 32699268]; atrazine [PMID 22378314]; benzo[a]pyrene [PMID 30157460]; benzo[e]pyrene [PMID 30157460]; bisphenol A [PMID 31601247]; dorsomorphin [PMID 27188386]; doxorubicin [PMID 29803840]; fulvestrant [PMID 31601247]; methapyrilene [PMID 30157460]; ozone [PMID 32699268]; perfluorohexanesulfonic acid [PMID 25812627]; perfluorononanoic acid [PMID 25812627]; perfluorooctanoic acid [PMID 25812627]; valproic acid [PMID 23179753, 25979313, 26272509, 27188386, 28001369, 29154799]; volatile organic compound [PMID 32699268].
SHQ1 is in a complex with RORA.